Reaction: UDP-D-galactose + alpha-L-Fucosyl-1,2-beta-D-galactosyl-1,3-beta-N-acetylglycosyl-1-p-nitrophenyl <-> UDP + alpha-D-Galactosyl-1,3-alpha-L-fucosyl-1,2-beta-D-galactosyl-1,3-beta-N-acetylglycosyl-1-p-nitrophenyl (SABIO-RK)

Dictyostelium discoideum: fucosylgalactoside 3-alpha-galactosyltransferase (EC 2.4.1.37), agtA (Q54RP0). Source: Specificity of a soluble UDP-galactose: fucoside alpha1,3-galactosyltransferase that modifies the cytoplasmic glycoprotein Skp1 in Dictyostelium (PMID 15123660).
  - alpha-L-Fucosyl-1,2-beta-D-galactosyl-1,3-beta-N-acetylglycosyl-1-p-nitrophenyl + UDP-D-galactose => alpha-D-Galactosyl-1,3-alpha-L-fucosyl-1,2-beta-D-galactosyl-1,3-beta-N-acetylglycosyl-1-p-nitrophenyl + UDP; rate law Michaelis-Menten; pH 7.4, 22 °C; Km(alpha-L-Fucosyl-1,2-beta-D-galactosyl-1,3-beta-N-acetylglycosyl-1-p-nitrophenyl) 0.0012 M, Vmax 8.889e-11 M s^-1, concentration(UDP-D-galactose) 1e-06 to 5e-06 M